Caption: . Proposed model of the renoprotective effects of PTX3 on apoptosis-mediated signaling in AKI.
Paper: Exogenous pentraxin-3 inhibits the reactive oxygen species-mitochondrial and apoptosis pathway in acute kidney injury. Hyung Ho Lee, et al. PLoS One. 2018;13(4):e0195758. PMC5909599, Fig 8
Pathway figure: Exogenous pentraxin-3 inhibits the reactive oxygen species-mitochondrial and apoptosis pathway in acute kidney injury
